Consumption of nutritional compounds, bioactive molecules and diets like the Mediterranean, DASH and plant-based diets has useful outcomes comprising modulation of endothelial function, reducing inflammation and oxidative stress
Insulin Resistance and Platelet Hyperactivity: Hematological Insights and Nutritional Strategies for Vascular Protection. Kiana Mohammadian, et al. Nutrients. 2026 Mar;18(5). PMC12987119, F2

Consumption of nutritional compounds, bioactive molecules and diets like the Mediterranean, DASH and plant-based diets has useful outcomes comprising modulation of endothelial function, reducing inflammation and oxidative stress. This outcome leads to reducing platelet hyperactivation due to inhibition of TXA2 and P2Y12, and also modulation of the NO pathway

Automatic matches of the figure's words to Homo sapiens gene names (unchecked): P2RY12, PLA2G1B, PLA2G2A, PLA2G6, PLA2G3, PLA2G5, PLA2G7, PLA2G10, PLA2G12A, PLA2G12B, PLA2G2C, PLA2G2D, PLA2G2E, PLA2G2F, PLA2G4A, PLA2G4C, PLA2G4D, NT5C2, APRT, MFAP1, PTGS1
